A drug

Properties
- Source: Saposhnikovia divaricata
- Component: Fraxidin, Isofraxidin, Bergapten, (-)-Deltoin, Cimifugin, Hamaudol, sec-o-Glucosylhamaudol, , , (Polyacetylene compound | Essential oil | )

Efficacy
- Analgesic, Antipyretic

The drug described above: Saposhnikovia root (JP18)
KEGG drug D06787
Also called: Fangfeng (TN)

Classification
- Therapeutic category of drugs in Japan > 5  Crude drugs and Chinese medicine formulations > 51  Crude drugs > 510  Crude drugs > 5100  Crude drugs
- Risk category of Japanese OTC drugs > Second-class OTC drugs > Crude drugs > Saposhnikovia root
- Risk category of Japanese OTC drugs > Third-class OTC drugs > Crude drugs > Saposhnikovia root
- Traditional Chinese Medicine in Japan > Crude drugs > Diaphoretic drugs > Diaphoretic drugs pungent in flavor and warm in property
- Crude drugs > Dicot plants: asterids > Apiaceae (carrot family)
- Drugs listed in the Japanese Pharmacopoeia > Crude drugs

Comment
- Apiaceae (carrot family) Saposhnikovia root
- Major component: Fraxidin
- Therapeutic category: 5100
- Product: D06787<JP>

Cross-references
- PubChem: 47208438
